UGGT2 (UDP-glucose glycoprotein glucosyltransferase 2)
Signalling relations curated in SPIKE. Organism: Homo sapiens.

Interacts with: HLA-A (Y2H) [PMID 17145710, 17353931]